N(7)-methylguanine-tRNA biosynthesis in Helicobacter acinonychis (strain Sheeba)

Class: tRNA modification

Member: tRNA (guanine-N(7)-)-methyltransferase, gene trmB (Hac_0671), UniProt Q17Y01, EC 2.1.1.33
  guanosine(46) in tRNA + S-adenosyl-L-methionine = N(7)-methylguanosine(46) in tRNA + S-adenosyl-L-homocysteine [RHEA:42708]
  Function: Catalyzes the formation of N(7)-methylguanine at position 46 (m7G46) in tRNA.
  Evidence for the pathway: by sequence model
